Malonyl-CoA biosynthesis in Shigella flexneri

Class: Lipid metabolism

Sub-pathway: malonyl-CoA from acetyl-CoA
Step 1 of 1: Acetyl-coenzyme A carboxylase carboxyl transferase subunit alpha, gene accA (SF0175), UniProt P0ABD7, EC 2.1.3.15
  N(6)-carboxybiotinyl-L-lysyl-[protein] + acetyl-CoA = N(6)-biotinyl-L-lysyl-[protein] + malonyl-CoA [RHEA:54728]
  Location: Cytoplasm
  Function: Component of the acetyl coenzyme A carboxylase (ACC) complex. First, biotin carboxylase catalyzes the carboxylation of biotin on its carrier protein (BCCP) and then the CO(2) group is transferred by the carboxyltransferase to acetyl-CoA to form malonyl-CoA.
  Evidence for the pathway: by sequence model
Step 1 of 1: Acetyl-coenzyme A carboxylase carboxyl transferase subunit beta, gene accD (SF2392), UniProt Q83KA2, EC 2.1.3.15
  N(6)-carboxybiotinyl-L-lysyl-[protein] + acetyl-CoA = N(6)-biotinyl-L-lysyl-[protein] + malonyl-CoA [RHEA:54728]
  Cofactors: Zn(2+)
  Location: Cytoplasm
  Function: Component of the acetyl coenzyme A carboxylase (ACC) complex. Biotin carboxylase (BC) catalyzes the carboxylation of biotin on its carrier protein (BCCP) and then the CO(2) group is transferred by the transcarboxylase to acetyl-CoA to form malonyl-CoA.
  Evidence for the pathway: by sequence model
